# Onercept (USAN/INN)
KEGG drug D05263

Properties
* Formula: C753H1156N228O247S25
* Exact mass: 18143.7923
* Mol weight: 18156.30
* Type: Peptide
* Sequence: DSVCPQGKYI HPQNNSICCT KCHKGTYLYN DCPGPGQDTD CRECESGSFT ASENHLRHCL SCSKCRKEMG QVEISSCTVD RDTVCGCRKN QYRHYWSENL FQCFCCSLCL NGTVHLSCQE KQNTVCTCHA GFFLRENECV SCSNCKKSLE CTKLCLPQIE N (Disulfide bridge: 4-18, 19-32, 22-41, 44-59, 62-77, 65-85, 87-103, 106-118, 109-126, 128-139, 142-151, 145-155)

Efficacy
* Anti-inflammatory, TNF-alpha inhibitor

Targets
* TNF (TNFA, TNFSF2)

Pathways of the targets
* MAPK signaling pathway (hsa04010)
* Cytokine-cytokine receptor interaction (hsa04060)
* NF-kappa B signaling pathway (hsa04064)
* TGF-beta signaling pathway (hsa04350)

Interactions
* Drug interaction

Class
* Anti-inflammatory
* DG01985  Disease modifying anti-rheumatic drug (DMARD)
* DG01936  TNF inhibitor

Classification
* Drug groups > Anti-inflammatory > DG01985  Disease modifying anti-rheumatic drug (DMARD) > DG01936  TNF inhibitor
* Target-based classification of drugs > Signaling molecules and receptors > Cytokines > Tumor necrosis factors > TNF (TNFA, TNFSF2)

Comment
* fusion protein
* a recombinant human soluble type I TNF receptor (p55)

Cross-references
* CAS: 199685-57-9
* PubChem: 47206972
